MNXR121044: reaction in the MetaNetX namespace

Reaction: 1,1-dihydroxypropan-2-one (MNXM164014) + an oxidized flavin (MNXM729100) + H2O (WATER) = hydroxyacetone (MNXM1744) + a reduced flavin (MNXM728238) + O2 (MNXM735438)
Not balanced or not checked.
Compounds:
- 1,1-dihydroxypropan-2-one (MNXM164014; metacycM:CPD-19065), C3H6O3, charge 0, SMILES CC(=O)C(O)O
- an oxidized flavin (MNXM729100; chebi:60531), C12H8N4O2*, charge -1, SMILES [*]N1C2=CC(C)=C(C)C=C2N=C2C(=O)[N-]C(=O)N=C21
- H2O (WATER; mnx:WATER), H2O, charge 0, SMILES [H]O[H]
- hydroxyacetone (MNXM1744; chebi:27957), C3H6O2, charge 0, SMILES CC(=O)CO
- a reduced flavin (MNXM728238; chebi:62787), C12H11N4O2*, charge 0, SMILES [*]N1C2=CC(C)=C(C)C=C2NC2=C1NC(=O)NC2=O
- O2 (MNXM735438; chebi:15379), O2, charge 0, SMILES O=O

The same reaction in each source database:
- MetaCyc RXN-17625: hydroxyacetone + dioxygen + a reduced [NADPH-hemoprotein reductase] => 1,1-dihydroxypropan-2-one + H2O + an oxidized [NADPH-hemoprotein reductase]
